Relations of Homo sapiens SCN9A in Comparative Toxicogenomics Database, through Pathway Commons
Pathway Commons computed the links between genes from records about chemicals. Many just mean that two genes share a chemical or a treatment in the cited papers.

SCN9A has its expression controlled by NOG [PMID 27188386].
SCN9A is affected by 2,3,7,8-tetrachlorodibenzodioxine [PMID 20106945, 32109520]; N(alpha)-methyl-L-tryptophan [PMID 31054353]; aflatoxin B1 [PMID 22100608]; benzo[a]pyrene [PMID 20106945, 21632981, 22316170, 26238291, 27901495]; bisphenol A [PMID 30903817]; butanal [PMID 26079696]; butyric acid [PMID 34581912]; caffeine [PMID 35688186]; cannabidiol [PMID 30219789]; carbamazepine [PMID 19557861]; cisplatin [PMID 27392435]; copper(II) sulfate [PMID 19549813]; cyclosporin A [PMID 25562108, 27989131]; dorsomorphin [PMID 27188386]; doxorubicin [PMID 29803840, 30031762]; fonofos [PMID 22847954]; malathion [PMID 37047231]; nickel atom [PMID 25583101]; paracetamol [PMID 29067470]; parathion [PMID 22847954]; permethrin [PMID 37047231]; quercetin [PMID 21632981]; silicon dioxide [PMID 25895662]; sodium arsenite [PMID 25879800, 28589171, 34032870, 36209798]; terbufos [PMID 22847954].
SCN9A is affected by tetrodotoxin [PMID 17522141, 23382806]; trichostatin A [PMID 24935251]; urethane [PMID 28818685]; valproic acid [PMID 19101580, 23179753, 24383497, 24935251, 25979313, 26272509 and 2 more].